Organism: Homo sapiens
Source: DisGeNet, disease

Members (22):
ACTA2, ATOX1, ATP7A, CASP3, CAT, CCS, COMMD1, COX17, CP, GNMT, GPX1, HGF, IFNA2, KRT19, KRT7, MET, MKI67, MT1A, SMAD2, SOD1, STAT3, TGFB1

Category: Chronic Persistent Hepatitis